Olanzapine (JAN/USP/INN)
KEGG drug D00454
Also called: Zyprexa (TN)

Properties
Formula: C17H20N4S
Exact mass: 312.1409
Mol weight: 312.43

Efficacy
Antipsychotic

Diseases
Schizophrenia
Bipolar I disorder, manic or mixed episodes

Targets
HTR2
HTR6
HRH1
ADRA1
DRD2
DRD3
DRD4

Pathways of the targets
Neuroactive ligand-receptor interaction (hsa04080)
Serotonergic synapse (hsa04726)
Dopaminergic synapse (hsa04728)

Metabolism
Enzyme: CYP1A2; CYP2D6

Class
Cardiovascular agent
DG01466  Adrenergic receptor antagonist
DG01465  alpha-Adrenergic receptor antagonist
DG01457  alpha1-Adrenergic receptor antagonist
Neuropsychiatric agent
DG01478  Dopamine antagonist
DG03200  Antipsychotic agent
DG03064  Atypical antipsychotic
Anti-allergic agent
DG01557  Histamine receptor antagonist
DG01482  Histamine receptor H1 antagonist
Metabolizing enzyme substrate
DG01892  CYP1A2 substrate
DG01644  CYP2D6 substrate

Products
OLANZAPINE (American Health Packaging), OLANZAPINE (American Health Packaging), OLANZAPINE (American Regent), OLANZAPINE (Anthea Pharma Private Limited), OLANZAPINE (Aphena Pharma Solutions - Tennessee), OLANZAPINE (Apotex Corp.), OLANZAPINE (Apotex Corp.), OLANZAPINE (Ascend Laboratories), OLANZAPINE (Aurobindo Pharma Limited), OLANZAPINE (Aurobindo Pharma Limited), OLANZAPINE (Bryant Ranch Prepack), OLANZAPINE (Bryant Ranch Prepack), OLANZAPINE (Bryant Ranch Prepack), OLANZAPINE (Bryant Ranch Prepack), OLANZAPINE (Bryant Ranch Prepack), OLANZAPINE (Bryant Ranch Prepack), OLANZAPINE (Bryant Ranch Prepack), OLANZAPINE (Bryant Ranch Prepack), OLANZAPINE (Bryant Ranch Prepack), OLANZAPINE (Bryant Ranch Prepack), OLANZAPINE (Bryant Ranch Prepack), OLANZAPINE (Bryant Ranch Prepack), OLANZAPINE (Cadila Pharmaceuticals Limited), OLANZAPINE (Camber Pharmaceuticals), OLANZAPINE (Cardinal Health 107), OLANZAPINE (Coupler LLC), OLANZAPINE (Coupler LLC), OLANZAPINE (Coupler LLC), OLANZAPINE (Coupler LLC), OLANZAPINE (Coupler LLC), OLANZAPINE (Coupler LLC), OLANZAPINE (Coupler LLC), OLANZAPINE (Coupler LLC), OLANZAPINE (Coupler LLC), OLANZAPINE (Direct_Rx), OLANZAPINE (Direct_Rx), OLANZAPINE (Dr. Reddy's Laboratories), OLANZAPINE (Dr. Reddy's Laboratories), OLANZAPINE (Dr. Reddy's Laboratories), OLANZAPINE (Dr.Reddy's Laboratories Limited), OLANZAPINE (Eugia US LLC), OLANZAPINE (GLENMARK PHARMACEUTICALS), OLANZAPINE (Golden State Medical Supply), OLANZAPINE (Golden State Medical Supply), OLANZAPINE (HEC Pharm USA), OLANZAPINE (HEC Pharm USA), OLANZAPINE (Hikma Pharmaceuticals USA), OLANZAPINE (Jubilant Cadista Pharmacuticals), OLANZAPINE (Lannett Company), OLANZAPINE (Macleods Pharmaceuticals Limited), OLANZAPINE (Macleods Pharmaceuticals Limited), OLANZAPINE (Major Pharmaceuticals), OLANZAPINE (Major Pharmaceuticals), OLANZAPINE (Modavar Pharmaceuticals LLC), OLANZAPINE (NCS HealthCare of KY), OLANZAPINE (NorthStar RxLLC), OLANZAPINE (NorthStar RxLLC), OLANZAPINE (PAI Holdings), OLANZAPINE (PD-Rx Pharmaceuticals), OLANZAPINE (PD-Rx Pharmaceuticals), OLANZAPINE (Preferred Pharmaceuticals), OLANZAPINE (Preferred Pharmaceuticals), OLANZAPINE (Preferred Pharmaceuticals), OLANZAPINE (Proficient Rx LP), OLANZAPINE (Proficient Rx LP), OLANZAPINE (Proficient Rx LP), OLANZAPINE (Proficient Rx LP), OLANZAPINE (Proficient Rx LP), OLANZAPINE (Proficient Rx LP), OLANZAPINE (Qilu Pharmaceutical), OLANZAPINE (Qilu Pharmaceutical), OLANZAPINE (REMEDYREPACK), OLANZAPINE (REMEDYREPACK), OLANZAPINE (REMEDYREPACK), OLANZAPINE (REMEDYREPACK), OLANZAPINE (REMEDYREPACK), OLANZAPINE (REMEDYREPACK), OLANZAPINE (REMEDYREPACK), OLANZAPINE (REMEDYREPACK), OLANZAPINE (REMEDYREPACK), OLANZAPINE (REMEDYREPACK), OLANZAPINE (REMEDYREPACK), OLANZAPINE (REMEDYREPACK), OLANZAPINE (REMEDYREPACK), OLANZAPINE (Sandoz), OLANZAPINE (Sandoz), OLANZAPINE (Strides Pharma Science Limited), OLANZAPINE (Teva Pharmaceuticals USA), OLANZAPINE (Torrent Pharmaceuticals Limited), OLANZAPINE (UBI Pharma), OLANZAPINE (Upsher-Smith Laboratories), OLANZAPINE (XGen Pharmaceuticals DJB)

Classification
Anatomical Therapeutic Chemical (ATC) classification > N NERVOUS SYSTEM > N05 PSYCHOLEPTICS > N05A ANTIPSYCHOTICS > N05AH Diazepines, oxazepines, thiazepines and oxepines > N05AH03 Olanzapine
USP drug classification > Antipsychotics > 2nd Generation/Atypical > Olanzapine
USP drug classification > Bipolar Agents > Bipolar Agents, Other > Olanzapine
Therapeutic category of drugs in Japan > 1  Agents affecting nervous system and sensory organs > 11  Agents affecting central nervous system > 117  Psychotropics > 1179  Others
Therapeutic category of drugs in Japan > 2  Agents affecting individual organs > 23  Digestive organ agents > 239  Miscellaneous > 2391  Antiemetics
Drug groups > Cardiovascular agent > DG01466  Adrenergic receptor antagonist > DG01465  alpha-Adrenergic receptor antagonist > DG01457  alpha1-Adrenergic receptor antagonist > DG00898  Olanzapine
Drug groups > Neuropsychiatric agent > DG01478  Dopamine antagonist > DG00898  Olanzapine
Drug groups > Neuropsychiatric agent > DG03200  Antipsychotic agent > DG03064  Atypical antipsychotic > DG00898  Olanzapine
Drug groups > Anti-allergic agent > DG01557  Histamine receptor antagonist > DG01482  Histamine receptor H1 antagonist > DG00898  Olanzapine
Drug groups > Metabolizing enzyme substrate > DG01892  CYP1A2 substrate > DG00898  Olanzapine
Drug groups > Metabolizing enzyme substrate > DG01644  CYP2D6 substrate > DG00898  Olanzapine
Drug classes > Anti-allergic agent > DG01482  Histamine receptor H1 antagonist
Target-based classification of drugs > G Protein-coupled receptors > Rhodopsin family > Adrenaline > ADRA1
Target-based classification of drugs > G Protein-coupled receptors > Rhodopsin family > Dopamine > DRD2
Target-based classification of drugs > G Protein-coupled receptors > Rhodopsin family > Dopamine > DRD3
Target-based classification of drugs > G Protein-coupled receptors > Rhodopsin family > Dopamine > DRD4
Target-based classification of drugs > G Protein-coupled receptors > Rhodopsin family > Histamine > HRH1
Target-based classification of drugs > G Protein-coupled receptors > Rhodopsin family > Serotonin > HTR2
Target-based classification of drugs > G Protein-coupled receptors > Rhodopsin family > Serotonin > HTR6
New drug approvals in Europe [br08329.html] > European public assessment reports (EPAR) authorised medicine
New drug approvals in Japan [br08318.html] > Drugs with new active ingredients
Drug metabolizing enzymes and transporters [br08309.html] > Drug metabolizing enzymes

Comment
Multi-acting-receptor-targeting-antipsychotics (MARTA)
Same as: C07322
Therapeutic category: 1179 2391
ATC code: N05AH03
Chemical structure group: DG00898
Product (DG00898): D00454<JP/US> D06623<US>
Product (mixture): D10206<US> D12117<US>

Cross-references
CAS: 132539-06-1
PubChem: 7847520
ChEBI: 7735
LigandBox: D00454
J-GLOBAL: J489.991A
